# TSSK1B (testis specific serine kinase 1B)

Organism: Homo sapiens
Source: iPTMnet

Substrates (phosphorylation sites) (1):
- TSSK1B (testis specific serine kinase 1B): T174 (neXtProt); PMID 15733851
